MNXR194659: reaction in the MetaNetX namespace

Reaction: N-methyl-L-dopa + O2 = (3S)-7,8-dihydroxy-1,2,3,4-tetrahydroisoquinoline-3-carboxylate + H2O2
Mass and charge balanced.

The same reaction in each source database:
- Rhea 66788: N-methyl-L-dopa + O2 = (3S)-7,8-dihydroxy-1,2,3,4-tetrahydroisoquinoline-3-carboxylate + H2O2
